# BRENNER_CKX1-BV0/COL-0-BA0_UP

Organism: Arabidopsis thaliana
Source: PlantGSEA

Up-CKX1 BV0 vs Col-0 BA0 (Table S 7 PubmedID:16212609)

Cytokinins are hormones that regulate many developmental and physiological processes in plants. Recent work has revealed that the cytokinin signal is transduced by two-component systems to the nucleus where target genes are activated. Most of the rapid transcriptional responses are unknown. We measured immediate-early and delayed cytokinin responses through genome-wide expression profiling with the Affymetrix atH1 full genome array (Affymetrix Inc., Santa Clara, CA, USA). Fifteen minutes after cytokinin treatment of 5-day-old Arabidopsis seedlings, 71 genes were upregulated and 11 genes were downregulated. Immediate-early cytokinin response genes include a high portion of transcriptional regulators, among them six transcription factors that had previously not been linked to cytokinin. Five plastid transcripts were rapidly regulated as well, indicating a rapid transfer of the signal to plastids or direct perception of the cytokinin signal by plastids. After 2 h of cytokinin treatment genes coding for transcriptional regulators, signaling proteins, developmental and hormonal regulators, primary and secondary metabolism, energy generation and stress reactions were over-represented. A significant number of the responding genes are known to regulate light (PHYA, PSK1, CIP8, Pat1, APRR), auxin (Aux/IAA), ethylene (ETR2, EIN3, ERFs/EREBPs), gibberellin (GAI, RGA1, GA20 oxidase), nitrate (NTR2, NIA) and sugar (STP1, SUS1) dependent processes, indicating intense crosstalk with environmental cues, other hormones and metabolites. Analysis of cytokinin-deficient 35S:atCKX1 transgenic seedlings has revealed additional, long-lasting cytokinin-sensitive changes of transcript abundance. Comparative overlay-analysis with the software tool mapman identified previously unknown cytokinin-sensitive metabolic genes, for example in the metabolism of trehalose-6-phosphate. Taken together, we present a genome-wide view of changes in cytokinin-responsive transcript abundance of genes that might be functionally relevant for the many biological processes that are governed by cytokinins

Genes (129):
ABCG19, ARD3, ARPN, ASP1, AT1G12845, AT1G16310, AT1G20430, AT1G30750, AT1G33055, AT1G48750, AT1G49470, AT1G52720, AT1G54050, AT1G69526, AT1G70350, AT1G71870, AT1G72850, AT2G17850, AT2G18180, AT2G19310, AT2G25210, AT2G27775, AT2G30000, AT2G32060, AT2G39980,
AT2G42310, AT2G43460, AT2G44310, AT2G47380, AT3G02190, AT3G03070, AT3G03270, AT3G05190, AT3G06890, AT3G11770, AT3G11930, AT3G12260, AT3G14060, AT3G15357, AT3G18280, AT3G25190, AT3G47510, AT3G48510, AT3G59540, AT3G61490, AT3G62580, AT4G04460, AT4G10810, AT4G14020, AT4G15610,
AT4G27450, AT4G28240, AT4G30460, AT4G31330, AT4G33040, AT4G33070, AT4G33420, AT4G33550, AT4G33560, AT4G39675, AT5G05370, AT5G05960, AT5G07900, AT5G09270, AT5G10580, AT5G15780, AT5G38980, AT5G44920, AT5G61220, AT5G61820, AT5G66390, ATC, ATDAD1, BGLU11, BS1,
bZIP44, C/VIF1, CKX1, CRU3, CSD2, CYP710A2, CYP72A7, CYP94B3, DIR6, DSS1(V), E12A11, E13L3, EMB1793, FLS5, GNA1, HAI2, HCHIB, HSA32, IAGLU, KTI1, LBD40, LEP, LRL1, LSH3, MT2B,
MTACP-1, NAS1, NAS2, NIC1, OEP16-3, OMTF3, ORS1, PAP17, PDF1.4, PH1, PLAT1, PLMT, PRMT4A, PUT1, PYD4, RALFL32, ROC1, RS27A, SDH7, SRG1, TH8, THI2.2, TI1, TOM6, UBC2,
UGT73B2, UGT75B1, UGT76B1, UMAMIT33

Authors: Liming Lai and Xijin Ge
Collection: Literature
